# Dilmapimod (USAN/INN)
KEGG drug D09602

Properties
- Formula: C23H19F3N4O3
- Exact mass: 456.1409
- Mol weight: 456.42

Efficacy
- Anti-inflammatory, Mitogen-activated protein kinase inhibitor

Targets
- P38

Pathways of the targets
- MAPK signaling pathway (hsa04010)
- VEGF signaling pathway (hsa04370)
- Osteoclast differentiation (hsa04380)

Classification
- Target-based classification of drugs > Protein kinases > Serine/threonine kinases > CMGC group > P38

Comment
- COPD, rheumatoid arthritis, atherosclerosis, neuropathic pain, acute lung injury (ALI), acute respiratory distress syndrome (ARDS)
- Chemical structure group: DG01409

Cross-references
- CAS: 444606-18-2
- PubChem: 124490342
- LigandBox: D09602
